# dpr18
Organism: Drosophila melanogaster

Ligands in cell-cell communication lists:
- DIP-epsilon: listed by FlyPhoneDB2; other; high rank; annotation
- DIP-zeta: listed by FlyPhoneDB2; other; high rank; annotation